Angiogenesis dysfunction leads to Increase, Vascular disrupting effects
Key event relationship 3032, AOP-Wiki
Upstream event: Angiogenesis dysfunction
Downstream event: Increase, Vascular disrupting effects

Part of:
- Nrf2 inhibition leading to vascular disrupting effects via inflammation pathway (AOP 507)
- Nrf2 inhibition leading to vascular disrupting effects through activating HIF1α, Semaphorin 6A, and Dll4-Notch pathway (AOP 508)
- Nrf2 inhibition leading to vascular disrupting effects through activating apoptosis signal pathway and mitochondrial dysfunction (AOP 509)
- Demethylation of PPAR promotor leading to vascular disrupting effects (AOP 510)
- The AOP framework on ROS-mediated oxidative stress induced vascular disrupting effects (AOP 511)